Thiolase, CG4581 gene product from transcript CG4581-RA (Drosophila melanogaster)
============================================================

Lipid-related gene in the LIPID MAPS Proteome Database (LMP008948). Gene ID 37784. UniProt Q9W1H8.

Synonyms: CG4581; Dmel\CG4581; l(2)k09828; Mtpbeta; thiolase
Map Location: 60A5-60A5
Similarity: Belongs to the thiolase family.
GO function: acetyl-CoA C-acyltransferase activity (IEA); long-chain-3-hydroxyacyl-CoA dehydrogenase activity (IEA)
GO process: determination of adult lifespan (IMP); fatty acid beta-oxidation (IMP)
GO component: lipid particle (IDA); microtubule associated complex (IDA); mitochondrion (IDA)
Domains: Thiolase; Thiolase, C-terminal; Thiolase, N-terminal; Thiolase, active site; Thiolase, acyl-enzyme intermediate active site; Thiolase, conserved site; Thiolase-like; Thiolase-like, subgroup